methacrylaldehyde (part 1 of 27)
Homo sapiens, Comparative Toxicogenomics Database, MeSH C039175

Interactions in context:
- [Acrolein co-treated with methacrylaldehyde co-treated with alpha-pinene co-treated with Ozone] results in increased oxidation of AAAS mRNA (PMID 32699268)
- [Air Pollutants results in increased abundance of [Acrolein co-treated with methacrylaldehyde co-treated with alpha-pinene co-treated with Ozone]] which results in increased oxidation of AAAS mRNA (PMID 32699268)
- [Acrolein co-treated with methacrylaldehyde co-treated with alpha-pinene co-treated with Ozone] affects the expression of AASDH mRNA (PMID 32699268)
- [Acrolein co-treated with methacrylaldehyde co-treated with Ozone] affects the expression of AASDH mRNA (PMID 32845096)
- [Air Pollutants results in increased abundance of [Acrolein co-treated with methacrylaldehyde co-treated with alpha-pinene co-treated with Ozone]] which affects the expression of AASDH mRNA (PMID 32699268)
- [Acrolein co-treated with methacrylaldehyde co-treated with alpha-pinene co-treated with Ozone] results in increased oxidation of ABCA5 mRNA (PMID 32699268)
- [Air Pollutants results in increased abundance of [Acrolein co-treated with methacrylaldehyde co-treated with alpha-pinene co-treated with Ozone]] which results in increased oxidation of ABCA5 mRNA (PMID 32699268)
- [Acrolein co-treated with methacrylaldehyde co-treated with Ozone] results in increased expression of ABCC1 mRNA (PMID 32845096)
- [Acrolein co-treated with methacrylaldehyde co-treated with alpha-pinene co-treated with Ozone] results in increased expression of and results in increased oxidation of ABCC3 mRNA (PMID 32699268)
- [Acrolein co-treated with methacrylaldehyde co-treated with Ozone] results in increased expression of ABCC3 mRNA (PMID 32845096)
- [Air Pollutants results in increased abundance of [Acrolein co-treated with methacrylaldehyde co-treated with alpha-pinene co-treated with Ozone]] which results in increased expression of and results in increased oxidation of ABCC3 mRNA (PMID 32699268)
- [Acrolein co-treated with methacrylaldehyde co-treated with alpha-pinene co-treated with Ozone] affects the expression of ABCC4 mRNA (PMID 32699268)
- [Air Pollutants results in increased abundance of [Acrolein co-treated with methacrylaldehyde co-treated with alpha-pinene co-treated with Ozone]] which affects the expression of ABCC4 mRNA (PMID 32699268)
- [Acrolein co-treated with methacrylaldehyde co-treated with alpha-pinene co-treated with Ozone] results in increased oxidation of ABCE1 mRNA (PMID 32699268)
- [Air Pollutants results in increased abundance of [Acrolein co-treated with methacrylaldehyde co-treated with alpha-pinene co-treated with Ozone]] which results in increased oxidation of ABCE1 mRNA (PMID 32699268)
- [Acrolein co-treated with methacrylaldehyde co-treated with alpha-pinene co-treated with Ozone] results in increased oxidation of ABHD12 mRNA (PMID 32699268)
- [Air Pollutants results in increased abundance of [Acrolein co-treated with methacrylaldehyde co-treated with alpha-pinene co-treated with Ozone]] which results in increased oxidation of ABHD12 mRNA (PMID 32699268)
- [Acrolein co-treated with methacrylaldehyde co-treated with alpha-pinene co-treated with Ozone] results in increased oxidation of ABHD16A mRNA (PMID 32699268)
- [Air Pollutants results in increased abundance of [Acrolein co-treated with methacrylaldehyde co-treated with alpha-pinene co-treated with Ozone]] which results in increased oxidation of ABHD16A mRNA (PMID 32699268)
- [Acrolein co-treated with methacrylaldehyde co-treated with alpha-pinene co-treated with Ozone] results in increased oxidation of ABI1 mRNA (PMID 32699268)
- [Air Pollutants results in increased abundance of [Acrolein co-treated with methacrylaldehyde co-treated with alpha-pinene co-treated with Ozone]] which results in increased oxidation of ABI1 mRNA (PMID 32699268)
- [Acrolein co-treated with methacrylaldehyde co-treated with alpha-pinene co-treated with Ozone] results in decreased expression of ABL2 mRNA (PMID 32699268)
- [Air Pollutants results in increased abundance of [Acrolein co-treated with methacrylaldehyde co-treated with alpha-pinene co-treated with Ozone]] which results in decreased expression of ABL2 mRNA (PMID 32699268)
- [Acrolein co-treated with methacrylaldehyde co-treated with alpha-pinene co-treated with Ozone] results in decreased expression of and results in increased oxidation of ABLIM1 mRNA (PMID 32699268)
- [Air Pollutants results in increased abundance of [Acrolein co-treated with methacrylaldehyde co-treated with alpha-pinene co-treated with Ozone]] which results in decreased expression of and results in increased oxidation of ABLIM1 mRNA (PMID 32699268)
- [Acrolein co-treated with methacrylaldehyde co-treated with alpha-pinene co-treated with Ozone] results in decreased expression of and results in increased oxidation of ACACA mRNA (PMID 32699268)
- [Air Pollutants results in increased abundance of [Acrolein co-treated with methacrylaldehyde co-treated with alpha-pinene co-treated with Ozone]] which results in decreased expression of and results in increased oxidation of ACACA mRNA (PMID 32699268)
- [Acrolein co-treated with methacrylaldehyde co-treated with alpha-pinene co-treated with Ozone] results in increased expression of and results in increased oxidation of ACAD11 mRNA (PMID 32699268)
- [Air Pollutants results in increased abundance of [Acrolein co-treated with methacrylaldehyde co-treated with alpha-pinene co-treated with Ozone]] which results in increased expression of and results in increased oxidation of ACAD11 mRNA (PMID 32699268)
- [Acrolein co-treated with methacrylaldehyde co-treated with alpha-pinene co-treated with Ozone] results in increased expression of ACKR1 mRNA (PMID 32699268)
- [Acrolein co-treated with methacrylaldehyde co-treated with Ozone] results in increased expression of ACKR1 mRNA (PMID 32845096)
- [Air Pollutants results in increased abundance of [Acrolein co-treated with methacrylaldehyde co-treated with alpha-pinene co-treated with Ozone]] which results in increased expression of ACKR1 mRNA (PMID 32699268)
- [Acrolein co-treated with methacrylaldehyde co-treated with Ozone] results in increased oxidation of ACLY mRNA (PMID 32845096)
- [Acrolein co-treated with methacrylaldehyde co-treated with alpha-pinene co-treated with Ozone] results in increased expression of ACO1 mRNA (PMID 32699268)
- [Air Pollutants results in increased abundance of [Acrolein co-treated with methacrylaldehyde co-treated with alpha-pinene co-treated with Ozone]] which results in increased expression of ACO1 mRNA (PMID 32699268)
- [Acrolein co-treated with methacrylaldehyde co-treated with Ozone] results in increased oxidation of ACSL1 mRNA (PMID 32845096)
- [Acrolein co-treated with methacrylaldehyde co-treated with alpha-pinene co-treated with Ozone] results in decreased expression of ACSL3 mRNA (PMID 32699268)
- [Air Pollutants results in increased abundance of [Acrolein co-treated with methacrylaldehyde co-treated with alpha-pinene co-treated with Ozone]] which results in decreased expression of ACSL3 mRNA (PMID 32699268)
- [Acrolein co-treated with methacrylaldehyde co-treated with alpha-pinene co-treated with Ozone] results in decreased expression of and results in increased oxidation of ACSS2 mRNA (PMID 32699268)
- [Air Pollutants results in increased abundance of [Acrolein co-treated with methacrylaldehyde co-treated with alpha-pinene co-treated with Ozone]] which results in decreased expression of and results in increased oxidation of ACSS2 mRNA (PMID 32699268)
- [Acrolein co-treated with methacrylaldehyde co-treated with alpha-pinene co-treated with Ozone] results in increased expression of and results in increased oxidation of ACTB mRNA (PMID 32699268)
- [Acrolein co-treated with methacrylaldehyde co-treated with Ozone] results in increased oxidation of ACTB mRNA (PMID 32845096)
- [Air Pollutants results in increased abundance of [Acrolein co-treated with methacrylaldehyde co-treated with alpha-pinene co-treated with Ozone]] which results in increased expression of and results in increased oxidation of ACTB mRNA (PMID 32699268)
- [Acrolein co-treated with methacrylaldehyde co-treated with alpha-pinene co-treated with Ozone] results in decreased expression of ACTG1 mRNA (PMID 32699268)
- [Air Pollutants results in increased abundance of [Acrolein co-treated with methacrylaldehyde co-treated with alpha-pinene co-treated with Ozone]] which results in decreased expression of ACTG1 mRNA (PMID 32699268)
- [Acrolein co-treated with methacrylaldehyde co-treated with alpha-pinene co-treated with Ozone] results in decreased expression of ACTN1 mRNA (PMID 32699268)
- [Air Pollutants results in increased abundance of [Acrolein co-treated with methacrylaldehyde co-treated with alpha-pinene co-treated with Ozone]] which results in decreased expression of ACTN1 mRNA (PMID 32699268)
- [Acrolein co-treated with methacrylaldehyde co-treated with alpha-pinene co-treated with Ozone] results in increased oxidation of ACTR3 mRNA (PMID 32699268)
- [Air Pollutants results in increased abundance of [Acrolein co-treated with methacrylaldehyde co-treated with alpha-pinene co-treated with Ozone]] which results in increased oxidation of ACTR3 mRNA (PMID 32699268)
- [Acrolein co-treated with methacrylaldehyde co-treated with alpha-pinene co-treated with Ozone] results in increased oxidation of ACTR8 mRNA (PMID 32699268)
- [Air Pollutants results in increased abundance of [Acrolein co-treated with methacrylaldehyde co-treated with alpha-pinene co-treated with Ozone]] which results in increased oxidation of ACTR8 mRNA (PMID 32699268)
- [Acrolein co-treated with methacrylaldehyde co-treated with alpha-pinene co-treated with Ozone] results in increased oxidation of ADAM15 mRNA (PMID 32699268)
- [Air Pollutants results in increased abundance of [Acrolein co-treated with methacrylaldehyde co-treated with alpha-pinene co-treated with Ozone]] which results in increased oxidation of ADAM15 mRNA (PMID 32699268)
- [Acrolein co-treated with methacrylaldehyde co-treated with alpha-pinene co-treated with Ozone] results in increased oxidation of ADAM17 mRNA (PMID 32699268)
- [Air Pollutants results in increased abundance of [Acrolein co-treated with methacrylaldehyde co-treated with alpha-pinene co-treated with Ozone]] which results in increased oxidation of ADAM17 mRNA (PMID 32699268)
- [Acrolein co-treated with methacrylaldehyde co-treated with alpha-pinene co-treated with Ozone] results in increased expression of and results in increased oxidation of ADAR mRNA (PMID 32699268)
- [Air Pollutants results in increased abundance of [Acrolein co-treated with methacrylaldehyde co-treated with alpha-pinene co-treated with Ozone]] which results in increased expression of and results in increased oxidation of ADAR mRNA (PMID 32699268)
- [Acrolein co-treated with methacrylaldehyde co-treated with alpha-pinene co-treated with Ozone] results in increased oxidation of ADCY3 mRNA (PMID 32699268)
- [Air Pollutants results in increased abundance of [Acrolein co-treated with methacrylaldehyde co-treated with alpha-pinene co-treated with Ozone]] which results in increased oxidation of ADCY3 mRNA (PMID 32699268)
- [Acrolein co-treated with methacrylaldehyde co-treated with alpha-pinene co-treated with Ozone] results in decreased expression of ADCY7 mRNA (PMID 32699268)
- [Air Pollutants results in increased abundance of [Acrolein co-treated with methacrylaldehyde co-treated with alpha-pinene co-treated with Ozone]] which results in decreased expression of ADCY7 mRNA (PMID 32699268)
- [Acrolein co-treated with methacrylaldehyde co-treated with alpha-pinene co-treated with Ozone] results in decreased expression of and results in increased oxidation of ADD1 mRNA (PMID 32699268)
- [Acrolein co-treated with methacrylaldehyde co-treated with Ozone] results in increased oxidation of ADD1 mRNA (PMID 32845096)
- [Air Pollutants results in increased abundance of [Acrolein co-treated with methacrylaldehyde co-treated with alpha-pinene co-treated with Ozone]] which results in decreased expression of and results in increased oxidation of ADD1 mRNA (PMID 32699268)
- [Acrolein co-treated with methacrylaldehyde co-treated with alpha-pinene co-treated with Ozone] results in decreased expression of and results in increased oxidation of ADGRG1 mRNA (PMID 32699268)
- [Air Pollutants results in increased abundance of [Acrolein co-treated with methacrylaldehyde co-treated with alpha-pinene co-treated with Ozone]] which results in decreased expression of and results in increased oxidation of ADGRG1 mRNA (PMID 32699268)
- [Acrolein co-treated with methacrylaldehyde co-treated with alpha-pinene co-treated with Ozone] results in decreased expression of ADM mRNA (PMID 32699268)
- [Air Pollutants results in increased abundance of [Acrolein co-treated with methacrylaldehyde co-treated with alpha-pinene co-treated with Ozone]] which results in decreased expression of ADM mRNA (PMID 32699268)
- [Acrolein co-treated with methacrylaldehyde co-treated with alpha-pinene co-treated with Ozone] results in increased oxidation of ADNP mRNA (PMID 32699268)
- [Air Pollutants results in increased abundance of [Acrolein co-treated with methacrylaldehyde co-treated with alpha-pinene co-treated with Ozone]] which results in increased oxidation of ADNP mRNA (PMID 32699268)
- [Acrolein co-treated with methacrylaldehyde co-treated with alpha-pinene co-treated with Ozone] results in increased oxidation of ADPGK mRNA (PMID 32699268)
- [Air Pollutants results in increased abundance of [Acrolein co-treated with methacrylaldehyde co-treated with alpha-pinene co-treated with Ozone]] which results in increased oxidation of ADPGK mRNA (PMID 32699268)
- [Acrolein co-treated with methacrylaldehyde co-treated with alpha-pinene co-treated with Ozone] results in increased oxidation of AEN mRNA (PMID 32699268)
- [Air Pollutants results in increased abundance of [Acrolein co-treated with methacrylaldehyde co-treated with alpha-pinene co-treated with Ozone]] which results in increased oxidation of AEN mRNA (PMID 32699268)
- [Acrolein co-treated with methacrylaldehyde co-treated with alpha-pinene co-treated with Ozone] results in increased oxidation of AFDN mRNA (PMID 32699268)
- [Air Pollutants results in increased abundance of [Acrolein co-treated with methacrylaldehyde co-treated with alpha-pinene co-treated with Ozone]] which results in increased oxidation of AFDN mRNA (PMID 32699268)
- [Acrolein co-treated with methacrylaldehyde co-treated with alpha-pinene co-treated with Ozone] results in increased oxidation of AFF1 mRNA (PMID 32699268)
- [Acrolein co-treated with methacrylaldehyde co-treated with Ozone] results in increased oxidation of AFF1 mRNA (PMID 32845096)
- [Air Pollutants results in increased abundance of [Acrolein co-treated with methacrylaldehyde co-treated with alpha-pinene co-treated with Ozone]] which results in increased oxidation of AFF1 mRNA (PMID 32699268)
- [Acrolein co-treated with methacrylaldehyde co-treated with alpha-pinene co-treated with Ozone] results in increased oxidation of AFF4 mRNA (PMID 32699268)
- [Acrolein co-treated with methacrylaldehyde co-treated with Ozone] results in increased oxidation of AFF4 mRNA (PMID 32845096)
- [Air Pollutants results in increased abundance of [Acrolein co-treated with methacrylaldehyde co-treated with alpha-pinene co-treated with Ozone]] which results in increased oxidation of AFF4 mRNA (PMID 32699268)
- [Acrolein co-treated with methacrylaldehyde co-treated with alpha-pinene co-treated with Ozone] results in increased oxidation of AGBL5 mRNA (PMID 32699268)
- [Air Pollutants results in increased abundance of [Acrolein co-treated with methacrylaldehyde co-treated with alpha-pinene co-treated with Ozone]] which results in increased oxidation of AGBL5 mRNA (PMID 32699268)
- [Acrolein co-treated with methacrylaldehyde co-treated with alpha-pinene co-treated with Ozone] results in decreased expression of AGL mRNA (PMID 32699268)
- [Air Pollutants results in increased abundance of [Acrolein co-treated with methacrylaldehyde co-treated with alpha-pinene co-treated with Ozone]] which results in decreased expression of AGL mRNA (PMID 32699268)
- [Acrolein co-treated with methacrylaldehyde co-treated with alpha-pinene co-treated with Ozone] results in decreased expression of AGO2 mRNA (PMID 32699268)
- [Air Pollutants results in increased abundance of [Acrolein co-treated with methacrylaldehyde co-treated with alpha-pinene co-treated with Ozone]] which results in decreased expression of AGO2 mRNA (PMID 32699268)
- [Acrolein co-treated with methacrylaldehyde co-treated with alpha-pinene co-treated with Ozone] results in decreased expression of AGPAT3 mRNA (PMID 32699268)
- [Air Pollutants results in increased abundance of [Acrolein co-treated with methacrylaldehyde co-treated with alpha-pinene co-treated with Ozone]] which results in decreased expression of AGPAT3 mRNA (PMID 32699268)
- [Acrolein co-treated with methacrylaldehyde co-treated with alpha-pinene co-treated with Ozone] results in increased oxidation of AGRN mRNA (PMID 32699268)
- [Air Pollutants results in increased abundance of [Acrolein co-treated with methacrylaldehyde co-treated with alpha-pinene co-treated with Ozone]] which results in increased oxidation of AGRN mRNA (PMID 32699268)
- [Acrolein co-treated with methacrylaldehyde co-treated with alpha-pinene co-treated with Ozone] results in decreased expression of AHCTF1 mRNA (PMID 32699268)
- [Air Pollutants results in increased abundance of [Acrolein co-treated with methacrylaldehyde co-treated with alpha-pinene co-treated with Ozone]] which results in decreased expression of AHCTF1 mRNA (PMID 32699268)
- [Acrolein co-treated with methacrylaldehyde co-treated with alpha-pinene co-treated with Ozone] results in decreased expression of AHNAK mRNA (PMID 32699268)
- [Air Pollutants results in increased abundance of [Acrolein co-treated with methacrylaldehyde co-treated with alpha-pinene co-treated with Ozone]] which results in decreased expression of AHNAK mRNA (PMID 32699268)
- [Acrolein co-treated with methacrylaldehyde co-treated with alpha-pinene co-treated with Ozone] results in decreased expression of AHNAK2 mRNA (PMID 32699268)
- [Air Pollutants results in increased abundance of [Acrolein co-treated with methacrylaldehyde co-treated with alpha-pinene co-treated with Ozone]] which results in decreased expression of AHNAK2 mRNA (PMID 32699268)
- [Acrolein co-treated with methacrylaldehyde co-treated with alpha-pinene co-treated with Ozone] results in increased oxidation of AIFM1 mRNA (PMID 32699268)
- [Air Pollutants results in increased abundance of [Acrolein co-treated with methacrylaldehyde co-treated with alpha-pinene co-treated with Ozone]] which results in increased oxidation of AIFM1 mRNA (PMID 32699268)
- [Acrolein co-treated with methacrylaldehyde co-treated with alpha-pinene co-treated with Ozone] results in decreased expression of and results in increased oxidation of AIRIM mRNA (PMID 32699268)
- [Air Pollutants results in increased abundance of [Acrolein co-treated with methacrylaldehyde co-treated with alpha-pinene co-treated with Ozone]] which results in decreased expression of and results in increased oxidation of AIRIM mRNA (PMID 32699268)
- [Acrolein co-treated with methacrylaldehyde co-treated with alpha-pinene co-treated with Ozone] results in increased oxidation of AK3 mRNA (PMID 32699268)
- [Air Pollutants results in increased abundance of [Acrolein co-treated with methacrylaldehyde co-treated with alpha-pinene co-treated with Ozone]] which results in increased oxidation of AK3 mRNA (PMID 32699268)
- [Acrolein co-treated with methacrylaldehyde co-treated with alpha-pinene co-treated with Ozone] results in increased oxidation of AKAP1 mRNA (PMID 32699268)
- [Air Pollutants results in increased abundance of [Acrolein co-treated with methacrylaldehyde co-treated with alpha-pinene co-treated with Ozone]] which results in increased oxidation of AKAP1 mRNA (PMID 32699268)
- [Acrolein co-treated with methacrylaldehyde co-treated with alpha-pinene co-treated with Ozone] results in increased oxidation of AKAP13 mRNA (PMID 32699268)
- [Air Pollutants results in increased abundance of [Acrolein co-treated with methacrylaldehyde co-treated with alpha-pinene co-treated with Ozone]] which results in increased oxidation of AKAP13 mRNA (PMID 32699268)
- [Acrolein co-treated with methacrylaldehyde co-treated with alpha-pinene co-treated with Ozone] results in increased expression of AKAP8L mRNA (PMID 32699268)
- [Air Pollutants results in increased abundance of [Acrolein co-treated with methacrylaldehyde co-treated with alpha-pinene co-treated with Ozone]] which results in increased expression of AKAP8L mRNA (PMID 32699268)
- [Acrolein co-treated with methacrylaldehyde co-treated with alpha-pinene co-treated with Ozone] results in decreased expression of AKIP1 mRNA (PMID 32699268)
- [Air Pollutants results in increased abundance of [Acrolein co-treated with methacrylaldehyde co-treated with alpha-pinene co-treated with Ozone]] which results in decreased expression of AKIP1 mRNA (PMID 32699268)
- [Acrolein co-treated with methacrylaldehyde co-treated with alpha-pinene co-treated with Ozone] results in increased expression of AKIRIN1 mRNA (PMID 32699268)
- [Air Pollutants results in increased abundance of [Acrolein co-treated with methacrylaldehyde co-treated with alpha-pinene co-treated with Ozone]] which results in increased expression of AKIRIN1 mRNA (PMID 32699268)
- [Acrolein co-treated with methacrylaldehyde co-treated with alpha-pinene co-treated with Ozone] results in increased oxidation of AKR1C3 mRNA (PMID 32699268)
- [Air Pollutants results in increased abundance of [Acrolein co-treated with methacrylaldehyde co-treated with alpha-pinene co-treated with Ozone]] which results in increased oxidation of AKR1C3 mRNA (PMID 32699268)
- [Acrolein co-treated with methacrylaldehyde co-treated with alpha-pinene co-treated with Ozone] results in increased oxidation of AKR7A2 mRNA (PMID 32699268)
- [Air Pollutants results in increased abundance of [Acrolein co-treated with methacrylaldehyde co-treated with alpha-pinene co-treated with Ozone]] which results in increased oxidation of AKR7A2 mRNA (PMID 32699268)
- [Acrolein co-treated with methacrylaldehyde co-treated with alpha-pinene co-treated with Ozone] affects the expression of AKT2 mRNA (PMID 32699268)
- [Acrolein co-treated with methacrylaldehyde co-treated with Ozone] results in decreased expression of AKT2 mRNA (PMID 32845096)
- [Air Pollutants results in increased abundance of [Acrolein co-treated with methacrylaldehyde co-treated with alpha-pinene co-treated with Ozone]] which affects the expression of AKT2 mRNA (PMID 32699268)
- [Acrolein co-treated with methacrylaldehyde co-treated with alpha-pinene co-treated with Ozone] results in increased oxidation of ALDH16A1 mRNA (PMID 32699268)
- [Acrolein co-treated with methacrylaldehyde co-treated with Ozone] results in increased oxidation of ALDH16A1 mRNA (PMID 32845096)
- [Air Pollutants results in increased abundance of [Acrolein co-treated with methacrylaldehyde co-treated with alpha-pinene co-treated with Ozone]] which results in increased oxidation of ALDH16A1 mRNA (PMID 32699268)
- [Acrolein co-treated with methacrylaldehyde co-treated with alpha-pinene co-treated with Ozone] results in increased oxidation of ALDH1A3 mRNA (PMID 32699268)
- [Acrolein co-treated with methacrylaldehyde co-treated with Ozone] results in increased oxidation of ALDH1A3 mRNA (PMID 32845096)
- [Air Pollutants results in increased abundance of [Acrolein co-treated with methacrylaldehyde co-treated with alpha-pinene co-treated with Ozone]] which results in increased oxidation of ALDH1A3 mRNA (PMID 32699268)
- [Acrolein co-treated with methacrylaldehyde co-treated with alpha-pinene co-treated with Ozone] results in decreased expression of and results in increased oxidation of ALDH1L1 mRNA (PMID 32699268)
- [Air Pollutants results in increased abundance of [Acrolein co-treated with methacrylaldehyde co-treated with alpha-pinene co-treated with Ozone]] which results in decreased expression of and results in increased oxidation of ALDH1L1 mRNA (PMID 32699268)
- [Acrolein co-treated with methacrylaldehyde co-treated with alpha-pinene co-treated with Ozone] affects the expression of and affects the oxidation of ALDH3A2 mRNA (PMID 32699268)
- [Acrolein co-treated with methacrylaldehyde co-treated with Ozone] results in decreased expression of ALDH3A2 mRNA (PMID 32845096)
- [Air Pollutants results in increased abundance of [Acrolein co-treated with methacrylaldehyde co-treated with alpha-pinene co-treated with Ozone]] which affects the expression of and affects the oxidation of ALDH3A2 mRNA (PMID 32699268)
- [Acrolein co-treated with methacrylaldehyde co-treated with alpha-pinene co-treated with Ozone] results in decreased expression of ALDH3B1 mRNA (PMID 32699268)
- [Air Pollutants results in increased abundance of [Acrolein co-treated with methacrylaldehyde co-treated with alpha-pinene co-treated with Ozone]] which results in decreased expression of ALDH3B1 mRNA (PMID 32699268)
- [Acrolein co-treated with methacrylaldehyde co-treated with alpha-pinene co-treated with Ozone] results in increased expression of and results in increased oxidation of ALDH7A1 mRNA (PMID 32699268)
- [Air Pollutants results in increased abundance of [Acrolein co-treated with methacrylaldehyde co-treated with alpha-pinene co-treated with Ozone]] which results in increased expression of and results in increased oxidation of ALDH7A1 mRNA (PMID 32699268)
- [Acrolein co-treated with methacrylaldehyde co-treated with alpha-pinene co-treated with Ozone] affects the expression of ALG13 mRNA (PMID 32699268)
- [Acrolein co-treated with methacrylaldehyde co-treated with Ozone] affects the expression of ALG13 mRNA (PMID 32845096)
- [Air Pollutants results in increased abundance of [Acrolein co-treated with methacrylaldehyde co-treated with alpha-pinene co-treated with Ozone]] which affects the expression of ALG13 mRNA (PMID 32699268)
- [Acrolein co-treated with methacrylaldehyde co-treated with alpha-pinene co-treated with Ozone] results in increased oxidation of ALKBH8 mRNA (PMID 32699268)
- [Air Pollutants results in increased abundance of [Acrolein co-treated with methacrylaldehyde co-treated with alpha-pinene co-treated with Ozone]] which results in increased oxidation of ALKBH8 mRNA (PMID 32699268)
- [Acrolein co-treated with methacrylaldehyde co-treated with alpha-pinene co-treated with Ozone] results in decreased expression of ALPK1 mRNA (PMID 32699268)
- [Air Pollutants results in increased abundance of [Acrolein co-treated with methacrylaldehyde co-treated with alpha-pinene co-treated with Ozone]] which results in decreased expression of ALPK1 mRNA (PMID 32699268)
- [Acrolein co-treated with methacrylaldehyde co-treated with alpha-pinene co-treated with Ozone] results in decreased expression of AMD1 mRNA (PMID 32699268)
- [Air Pollutants results in increased abundance of [Acrolein co-treated with methacrylaldehyde co-treated with alpha-pinene co-treated with Ozone]] which results in decreased expression of AMD1 mRNA (PMID 32699268)
- [Acrolein co-treated with methacrylaldehyde co-treated with alpha-pinene co-treated with Ozone] results in increased oxidation of AMDHD2 mRNA (PMID 32699268)
- [Air Pollutants results in increased abundance of [Acrolein co-treated with methacrylaldehyde co-treated with alpha-pinene co-treated with Ozone]] which results in increased oxidation of AMDHD2 mRNA (PMID 32699268)
- [Acrolein co-treated with methacrylaldehyde co-treated with alpha-pinene co-treated with Ozone] results in increased oxidation of AMFR mRNA (PMID 32699268)
- [Air Pollutants results in increased abundance of [Acrolein co-treated with methacrylaldehyde co-treated with alpha-pinene co-treated with Ozone]] which results in increased oxidation of AMFR mRNA (PMID 32699268)
- [Acrolein co-treated with methacrylaldehyde co-treated with alpha-pinene co-treated with Ozone] results in increased oxidation of AMMECR1L mRNA (PMID 32699268)
- [Air Pollutants results in increased abundance of [Acrolein co-treated with methacrylaldehyde co-treated with alpha-pinene co-treated with Ozone]] which results in increased oxidation of AMMECR1L mRNA (PMID 32699268)
- [Acrolein co-treated with methacrylaldehyde co-treated with alpha-pinene co-treated with Ozone] results in increased expression of AMOTL2 mRNA (PMID 32699268)
- [Acrolein co-treated with methacrylaldehyde co-treated with Ozone] results in increased expression of AMOTL2 mRNA (PMID 32845096)
- [Air Pollutants results in increased abundance of [Acrolein co-treated with methacrylaldehyde co-treated with alpha-pinene co-treated with Ozone]] which results in increased expression of AMOTL2 mRNA (PMID 32699268)
- [Acrolein co-treated with methacrylaldehyde co-treated with alpha-pinene co-treated with Ozone] results in decreased expression of AMPD2 mRNA (PMID 32699268)
